SEED subsystem: CBSS-262719.3.peg.410

This subsystem is induced by a preserved cluster that occurs in the Bacilli, Staph, Strep
Listeria, and a few other organisms. The hypothetical clusters throughout Staph and the
Bacilli.